Reaction: Dehydrodolichol diphosphate <=> Dolichyl diphosphate
KEGG reaction R08375

Equation:
Dehydrodolichol diphosphate <=> Dolichyl diphosphate

Pathways:
  Terpenoid backbone biosynthesis
  Biosynthesis of secondary metabolites

Comment:
  incomplete reaction
